Possible Caenorhabditis elegans genes, matched automatically to the figure's text: ins-7, ins-8, ins-37, daf-16, pqm-1, vab-1, hlh-30, ceh-18

Caption: When male and hermaphrodite C. elegans roundworms mate, male sperm (blue) and seminal fluid (pale blue) mix with hermaphrodite self-sperm (grey). Nearly all oocytes are fertilized by male sperm rather than self-sperm following mating. The seminal fluid and self-sperm act on three signaling pathways that influence the health and longevity of C. elegans: an active sperm-sensing pathway is positive for the health of the roundworm, whereas active insulin and mTOR signaling pathways have negative effects on its health. Seminal fluid damages the health of roundworms because it activates both the insulin signaling pathway (through INS-7 and INS-8) and the mTOR signaling pathway (through a yet-to-be-discovered mechanism). Self-sperm, on the other hand, is good for the health of hermaphrodite roundworms because it activates the sperm-sensing pathway, and represses both the insulin signaling pathway (through the insulin peptide INS-37) and the mTOR signaling pathway (again through an unknown mechanism). Young hermaphrodites (top) have more self-sperm than old hermaphrodites (bottom), so they benefit from increased sperm-sensing signaling as well as reduced insulin and mTOR signaling. Old worms have less self-sperm to counter the adverse effects of seminal fluid, so they succumb to the negative consequences of insulin and mTOR signaling and die rapidly. The sperm-sensing pathway improves longevity by repressing the ephrin receptor VAB-1 and the transcription factor CEH-1. Activation of mTOR and insulin signaling removes two transcription factors that promote longevity (DAF-16 and HLH-30) from the cell nucleus, and translocates a transcription factor that reduces longevity (PQM-1) into the nucleus.
Paper: A new defense in the battle of the sexes. George L Sutphin. eLife. 2019;8:e50140. PMC6697443, F1
Pathway figure: How self-sperm protects young hermaphrodite C. elegans from the damaging effects of seminal fluid during mating
